Category: Leber plus disease
Organism: Homo sapiens
Source: DisGeNet, disease

Members (3):
MT-ND3, MT-ND4, MT-ND6